# C8x-C8y:*-C1b:C8x+C8y-C8x+C8y; C8x-C8y:*-C1b:C8x+C8y-C8x+C8y
KEGG reaction class RC01001 (atom-type changes at the reaction centre, the different atoms and the matched atoms)

Substrate-product pairs
- Aspulvinone E / Aspulvinone H

Reactions
- 2 Dimethylallyl diphosphate + Aspulvinone E <=> 2 Diphosphate + Aspulvinone H (R03799)
